EC 1.1.1.166, hydroxycyclohexanecarboxylate dehydrogenase (SABIO-RK enzyme)
Other names: (1S,3R,4S)-3,4-dihydroxycyclohexane-1-carboxylate:NAD+ 3-oxidoreductase; dihydroxycyclohexanecarboxylate dehydrogenase; (-)t-3,t-4-dihydroxycyclohexane-c-1-carboxylate-NAD+ oxidoreductase
Class: Oxidoreductases > Acting on the CH-OH group of donors > With NAD(+) or NADP(+) as acceptor

Reactions measured:
- NAD+ + (1S,3R,4S)-3,4-Dihydroxycyclohexane-1-carboxylate <-> NADH + H+ + (1S,4S)-4-Hydroxy-3-oxocyclohexane-1-carboxylate
- NAD+ + (-)t-3,t-4-Dihydroxycyclohexane-c-1-carboxylate <-> NADH + H+ + 4-Hydroxy-3-oxocyclohexane-1-carboxylate
- NAD+ + (+-)t-3,t-4-Dihydroxycyclohexane-c-1-carboxylate <-> NADH + H+ + 4-Hydroxy-3-oxocyclohexane-c-1-carboxylate
- NAD+ + (-)-Quinate <-> NADH + H+ + (-)-3-Dehydroquinate
- NAD+ + (-)-Shikimate <-> NADH + H+ + (-)-3-Dehydroshikimate
- NAD+ + (-)-Dihydroshikimate <-> NADH + H+ + (-)t-4,c-5-Dihydroxy-3-oxocyclohexane-c-1-caboxylate